CHEVI complex
Type: complex
Organism: Homo sapiens
Identifier: SIGNOR-C269
Members: VPS33B, VIPAS39

Targets:
CHEVI complex (complex) up-regulates Platelet_aggregation (phenotype) (indirect). PMID 27319744
CHEVI complex (complex) up-regulates the activity of SEC22B by relocalization. PMID 27319744